Automatic matches of the figure's words to Homo sapiens gene names (unchecked): RUNX2, MSC, NFATC1, STAT3, DLX5, IL1B

Caption: The regulatory role of the Stat3 signaling pathway in the microenvironment of bone-related diseases. Created with BioRender.com.
Paper: Stat3 Signaling Pathway: A Future Therapeutic Target for Bone-Related Diseases. Jiadong Li, et al. Front Pharmacol. 2022;13:897539. PMC9081430, F1
Pathway figure: Stat3 Signaling Pathway: A Future Therapeutic Target for Bone-Related Diseases
